Mechanistic Overview of Taste Bud Maintenance and Impairment in Cancer Therapies
A Mechanistic Overview of Taste Bud Maintenance and Impairment in Cancer Therapies. Dany Gaillard, et al. Chem Senses. 2021;46:bjab011. PMC8253380, F2

Signaling pathways targeted in cancer therapies. Hedgehog, Wnt/β-catenin, and Notch signaling are developmental pathways that are activated in multiple forms of cancer, rendering them promising therapeutic targets. (A) Hedgehog signaling pathway. In the absence of SHH, PTCH receptor inhibits SMO. SUFU sequesters GLI1 in the cytoplasm resulting in inactive Hh signaling. SHH binding to PTCH receptor ① lifts its inhibition of SMO ②. Activated SMO sequesters SUFU ③, resulting in translocation of GLI1 to the nucleus ④ and transcription of target genes. Targeted cancer therapeutics include Robotnikin that binds and inhibits SHH, SMO inhibitors Vismodegib and Sonidegib, and GLI1 inhibitor arsenic trioxide. (B) Wnt/β-catenin signaling pathway. PORCN palmitoylates WNTs in the endoplasmic reticulum of signal-sending cells ①. Secreted WNTs bind to FZD/LRP receptor complex on the surface of signal-receiving cells ②, resulting in dismantling of the degradation complex and release of β-catenin rather than its degradation ③. β-catenin then translocated to the nucleus and binds to T-cell factor/lymphoid enhancer factor (TCF/LEF) transcription factors to induce the transcription of target genes ④. Anticancer drug LGK974 averts the activation of WNTs via inhibition of PORCN, while WNT inhibitors prevent binding to the receptors and vantictumab inhibits FZD proteins. (C) Notch signaling pathway. Interaction of delta-like (DLL) and jagged (JAG) ligands present on the surface of signal-sending cells with NOTCH receptors anchored in the membrane of signal-receiving cells ① results in extracellular S2 site cleavage by ADAM metalloproteases ②. Subsequent intramembrane S3 site cleavage by γ-secretases releases Notch intracellular domain (NICD) ③ that translocates to the nucleus and activates the transcription of target genes ④. Anticancer therapeutics have been developed to inhibit Notch ligands and receptors, as well as γ-secretases. Illustrations are modified from Servier Medical Art licensed under a Creative Commons Attribution 3.0 Unported License (https://smart.servier.com/).

Automatic matches of the figure's words to Homo sapiens gene names (unchecked): SMO, SUFU, GLI1, PORCN, CTNNB1, LRP6, LRP5
